Zeb2 (MGI:MGI:1344407)
Organism: Mus musculus
Type: Gene Ontology causal activity model

Annotated activities:
- Zeb2 has DNA-binding transcription activator activity, RNA polymerase II-specific; input Nin [mutant phenotype: PMID 25741725]
- Zeb2 has R-SMAD binding [direct assay: PMID 16115198]
- Zeb2 acts causally upstream of or within corticospinal tract morphogenesis (occurs in brain) [mutant phenotype: PMID 25741725]
- Zeb2 acts causally upstream of or within neural tube closure [mutant phenotype: PMID 16598713]
- Zeb2 acts causally upstream of or within somitogenesis [mutant phenotype: PMID 16157277]
- Zeb2 acts causally upstream of or within mammillary axonal complex development (occurs in pyramidal neuron; occurs in diencephalon) [mutant phenotype: PMID 25741725]
- Zeb2 acts causally upstream of or within cell proliferation in forebrain [mutant phenotype: PMID 17644613]
- Zeb2 acts causally upstream of or within central nervous system development (results in development of tail spinal cord) [genetic interaction: PMID 16598713]
- Zeb2 acts causally upstream of or within collateral sprouting (occurs in brain) [mutant phenotype: PMID 25741725]
- Zeb2 acts causally upstream of or within corpus callosum morphogenesis (occurs in brain) [mutant phenotype: PMID 25741725]
- Zeb2 acts causally upstream of or within hippocampus development [mutant phenotype: PMID 17644613]
- Zeb2 acts causally upstream of or within positive regulation of JUN kinase activity [mutant phenotype: PMID 17644613]
- Zeb2 acts causally upstream of or within central nervous system development (results in development of telencephalon) [genetic interaction: PMID 16598713]
- Zeb2 acts causally upstream of or within positive regulation of Wnt signaling pathway [mutant phenotype: PMID 17644613]
- Zeb2 acts causally upstream of or within neural crest cell migration (results in movement of migratory cranial neural crest cell) [mutant phenotype: PMID 12522767]
- Zeb2 acts causally upstream of or within positive regulation of axonogenesis [mutant phenotype: PMID 25741725]
- Zeb2 acts causally upstream of or within positive regulation of transcription by RNA polymerase II (input Nin) [mutant phenotype: PMID 25741725]
- Zeb2 acts causally upstream of or within embryonic morphogenesis [genetic interaction: PMID 16598713]